Reaction: diphosphate + valerianol = (2E,6E)-farnesyl diphosphate + H2O
Mass and charge balanced.
Compounds:
- diphosphate (MNXM11; chebi:33019), HO7P2, charge -3, SMILES [H]OP(=O)([O-])OP(=O)([O-])[O-]
- valerianol (MNXM747351; chebi:143779), C15H26O, charge 0, SMILES C[C@@H]1CCC=C2CC[C@@H](C(C)(C)O)C[C@]21C
- (2E,6E)-farnesyl diphosphate (MNXM1363833; chebi:175763), C15H25O7P2, charge -3, SMILES CC(C)=CCC/C(C)=C/CC/C(C)=C/COP(=O)([O-])OP(=O)([O-])[O-]
- H2O (WATER; mnx:WATER), H2O, charge 0, SMILES [H]O[H]

The same reaction in each source database:
- MetaCyc: (2E,6E)-farnesyl diphosphate + H2O => valerianol + diphosphate
- Rhea: (2E,6E)-farnesyl diphosphate + H2O = valerianol + diphosphate

Names: valerianol synthase
EC numbers: 4.2.3.204 (valerianol synthase)
Source identifiers: MetaCyc RXN-20455, Rhea 60424
MetaNetX MNXR171504
